HH Pathway of Drosophila Signaling Pathways (SBML model, repository sybila/biodivine-boolean-models)

Publication: PMID 23868318

A limited number of signalling pathways are involved in the specification of cell fate during the development of all animals. Several of these pathways were originally identified in Drosophila. To clarify their roles, and possible cross-talk, we have built a logical model for the nine key signalling pathways recurrently used in metazoan development. In each case, we considered the associated ligands, receptors, signal transducers, modulators, and transcription factors reported in the literature. Implemented using the logical modelling software GINsim, the resulting models qualitatively recapitulate the main characteristics of each pathway, in wild type as well as in various mutant situations (e.g. loss-of-function or gain-of-function). These models constitute pluggable modules that can be used to assemble comprehensive models of complex developmental processes. Moreover, these models of Drosophila pathways could serve as scaffolds for more complicated models of orthologous mammalian pathways. Comprehensive model annotations and GINsim files are provided for each of the nine considered pathways.

Compartments: extracellular; cytosol

Species
- Pka: symbol S_3; in extracellular; fixed. Protein kinase A UniProt ID: P12370
- Shf: symbol S_4; in extracellular; fixed. Protein Shifted (Shf) UniProt ID: Q9W3W5 Gene Name: shf Gene ID: 31617
- Ttv: symbol S_5; in extracellular; fixed. Tout-velu (TTV), a heparan sulphate copolymerase UniProt ID: Q9V730 Gene Name: ttv
- Rasp: symbol S_6; in extracellular; fixed. Rasp likely palmitoylates UniProt ID: Q9VZU2 Gene Name: rasp Gene ID: 44098
- Boi: symbol S_9; in extracellular; fixed. Brother of iHog (BOI) UniProt ID: Q9W4Y6 Gene Name: boi Gene ID: 31229
- Tow: symbol S_10; in extracellular; fixed. Target of Wingless (TOW) UniProt ID: A8JNM0 Gene Name: tow Gene ID: 38755
- CK1a: symbol S_11; in extracellular; fixed. Casein kinase I alpha
- Lipophorin: symbol S_12; in extracellular; fixed. lipid-transferring molecule Lipophorin
- Gprk2: symbol S_13; in extracellular; fixed. G protein receptor-coupled kinase 2 (GPRK2) UniProt ID: P32866 Gene Name: Gprk2
- Disp: symbol S_14; in extracellular; fixed. Dispatched (Disp) transmembrane protein [fruit fly] UniProt ID: Q9VNJ5 Gene Name: disp
- iHog: symbol S_19; in extracellular; fixed. Interference Hog (IHOG) UniProt ID: Q9VM64 Gene Name: ihog
- Sgg: symbol S_20; in extracellular; fixed. Protein Kinase Shaggy (Sgg) UniProt ID: Q6A4W4 Gene Name: Sgg Gene ID: 31248
- Slmb: symbol S_21; in extracellular; fixed. F-box protein Supernumary limbs (SLMB) UniProt ID: Q9VDE3 Gene Name: slmb Gene ID: 42504
- Ci_rep: symbol S_1; in cytosol; initial 0; levels 0-1. Cubitus Interruptus (CI) repressor Info for CI (fruit fly): UniProt ID: P19538 Gene Name: ci
- Cos: symbol S_2; in cytosol; initial 0; levels 0-1. Kinesin-like protein Costa (COS) UniProt ID: O16844 Gene Name: cos Gene ID: 3
- Smo: symbol S_7; in cytosol; initial 0; levels 0-1. Smoothened (SMO) UniProt ID: Q29NW6 Gene Name: smo Gene ID: 33196
- SuFu: symbol S_8; in cytosol; initial 0; levels 0-1. Suppressor of Fused protein UniProt ID: W8C1N7 Gene Name: SUFU Gene ID: 51684
- Dlp: symbol S_15; in cytosol; initial 0; levels 0-1. Dally-like proteoglycans (DLP) UniProt ID: Q9GPL5 Gene Name: dlp Gene I
- Ptc: symbol S_16; in cytosol; initial 0; levels 0-1. Patched (ptc) membrane protein UniProt ID: P18502 Gene Name: ptc Gene ID: 35851
- Fu: symbol S_17; in cytosol; initial 0; levels 0-1. Fused (FU) Segment Polarity Gene UniProt ID: P23647 Gene Name: fu
- Targets: symbol S_18; in cytosol; initial 0; levels 0-1. Target nodes from the paper [1]
- Ci_act: symbol S_22; in cytosol; initial 0; levels 0-1. Cubitus Interruptus (CI) activator Info for CI (fruit fly):
- Dally: symbol S_23; in cytosol; initial 0; levels 0-1. Division Abnormally Delayed proteglycans UniProt ID: Q966V5
- Hh: symbol S_24; in cytosol; initial 0; levels 0-1. Hedgehog (HH) segment polarity gene UniProt ID: Q02936 Gene Name: hh Gene ID: 42737

Logical rules
- Ci_rep: level 1 if S_11 = 1 and S_20 = 1 and S_21 = 1 and S_2 = 1 and S_8 = 1 and S_3 = 1; otherwise 0
   inputs: Sgg (activates), Slmb (activates), Cos (activates), CK1a (activates), SuFu (activates), Pka (activates)
   CK1a and Cos and Pka and Sgg and Slmb and Sufu work in conjunction to positively regulate Ci_rep [1, 2, 3, 4, 5, 6, 7, 8, 9, 10, 11, 12, 13]
- Cos: level 1 if not (S_17 = 1 and S_7 = 1); otherwise 0
   inputs: Smo (activates), Fu (inhibits)
   Fu inhibits Cos [1, 2]. Smo inhibits Cos [1, 3, 4, 5, 6, 7, 8, 9, 10].
- Smo: level 1 if S_13 = 1 and not (S_16 = 1 and S_10 = 1); otherwise 0
   inputs: Gprk2 (activates), Ptc (inhibits), Tow (activates)
   Gprk2 positively regulates SMO [1, 3]. Tow and Ptc inhibit SMO [1, 2, 4].
- SuFu: level 1 if not (S_17 = 1); otherwise 0
   inputs: Fu (inhibits)
   Fu inhibits SuFu [1, 2]
- Dlp: level 1 if S_5 = 1; otherwise 0
   inputs: Ttv (activates)
   Ttv positively regulates Dlp [1, 2].
- Ptc: level 1 if not (S_24 = 1); otherwise 0
   inputs: Hh (inhibits)
   Hh inhibits ptc [1]
- Fu: level 1 if S_7 = 1; otherwise 0
   inputs: Smo (activates)
   Smo positively regulates Fu [1, 2, 3, 4].
- Targets: level 1 if S_22 = 1 and not (S_1 = 1); otherwise 0
   inputs: Ci_rep (inhibits), Ci_act (activates)
   Ci_act activates Targets, while Ci_rep inhibits them [1, 2].
- Ci_act: level 1 if not (S_2 = 1 and S_21 = 1 and S_8 = 1 and (S_20 = 1 or S_11 = 1 or S_3 = 1)); otherwise 0
   inputs: Sgg (activates), Slmb (activates), Cos (inhibits), CK1a (activates), SuFu (activates), Pka (activates)
   CK1a, Cos, Pka, Sgg, Slmb, and SuFu in conjunction inhibit Ci_act [1, 2, 3, 4, 5, 6, 7, 8, 9, 10, 11, 12]
- Dally: level 1 if S_5 = 1; otherwise 0
   inputs: Ttv (activates)
   Ttv positively regulates Dally [1, 2]
- Hh: level 1 if S_19 = 1 and S_4 = 1 and S_12 = 1 and S_23 = 1 and S_14 = 1 and S_6 = 1 and S_15 = 1 and S_9 = 1; otherwise 0
   inputs: Shf (activates), Lipophorin (activates), Dally (activates), Disp (activates), Rasp (activates), iHog (activates), Dlp (activates), Boi (activates)
   Dlp, Boi, Dally, iHOG, Lipophorin, Rasp, Shf [1, 2, 3, 4, 5, 6, 7, 8, 9, 10, 11] in conjunction activate Hh.